Causal activity model. Organism: Saccharomyces cerevisiae S288C.

1. cytidine deaminase activity, enabled by CDD1 [automatically integrated combinatorial: GO_REF:0000123]
   water + hydron + 2'-deoxycytidine => 2'-deoxyuridine + ammonium [GO_REF:0000123]
   occurs in: cytosol [GO_REF:0000123]
   part of: pyrimidine deoxyribonucleoside salvage [GO_REF:0000123]

2. 
   2'-deoxyuridine + hydrogenphosphate => uracil + 2-deoxy-alpha-D-ribose 1-phosphate(2-) [GO_REF:0000123]
   occurs in: cytosol [GO_REF:0000123]
   part of: pyrimidine deoxyribonucleoside salvage [GO_REF:0000123]

3. 
   thymine + 2-deoxy-alpha-D-ribose 1-phosphate(2-) => thymidine + hydrogenphosphate [GO_REF:0000123]
   occurs in: cytosol [GO_REF:0000123]
   part of: pyrimidine deoxyribonucleoside salvage [GO_REF:0000123]

4. 
   thymidine + ATP(4-) => hydron + ADP(3-) + dTMP(2-) [GO_REF:0000123]
   occurs in: cytosol [GO_REF:0000123]
   part of: pyrimidine deoxyribonucleoside salvage [GO_REF:0000123]

5. uridine kinase activity, enabled by URK1 [automatically integrated combinatorial: GO_REF:0000123]
   2'-deoxycytidine + ATP(4-) => hydron + ADP(3-) + 2'-deoxycytosine 5'-monophosphate(2-) [GO_REF:0000123]
   occurs in: cytosol [GO_REF:0000123]
   part of: pyrimidine deoxyribonucleoside salvage [GO_REF:0000123]

6. uridine nucleosidase activity, enabled by URH1 [automatically integrated combinatorial: GO_REF:0000123]
   water + 2'-deoxycytidine => 2-deoxypentose + cytosine [GO_REF:0000123]
   occurs in: cytosol [GO_REF:0000123]
   part of: pyrimidine deoxyribonucleoside salvage [GO_REF:0000123]

Gene products: CDD1, URH1, URK1

Model: salvage pathways of pyrimidine deoxyribonucleotides